Regulog: ModE - Caulobacterales
Species: Caulobacterales
Database: RegPrecise 3
Biological process: Molybdenum homeostasis
Effector: Molybdate
Regulator family: ModE
Regulator type: Transcription factor
Regulation mode: repressor (activator)
Genomes: Caulobacter crescentus CB15 (3 genes); Caulobacter sp. K31 (3 genes)
Most common sites: TTATGCAGCCAAACTACATAA, TTATGTAGTTTGGCTGCATAA, TTATGTAGTCAAGATACATAT, ATATGTATCTTGACTACATAA, TTAGGCACTTGAACTACATAA

Regulated gene orthologs, most conserved first:
- modE (Molybdate-responsive transcriptional regulator ModE): 2 of 2 genomes (CC0327, Caul_2731)
- modA (Molybdate ABC transporter, permease protein): 2 of 2 genomes (CC0328, Caul_1837)
- modB (Molybdate ABC transporter, permease protein): 2 of 2 genomes (CC0329, Caul_2732)
